Enrichment of signaling pathways of metabolites in depression-associated suicide
Metabonomic Profile and Signaling Pathway Prediction of Depression-Associated Suicidal Behavior. Song Liu. Front Psychiatry. 2020;11:269. PMC7177018, F2

Enrichment of signaling pathways of metabolites in depression-associated suicide. All metabolites in depression-associated suicidal behavior were defined as KEGG C-numbers and brought into Reactome Pathway Analysis. Relevant pathways were highlighted. The right side bar indicates p-value.
